# ESCRT-III complex

Organism: Homo sapiens
Source: CORUM
Cell line: HEK293T cells
Purification: anti tag coimmunoprecipitation
Reference: PMID 14519844

The ESCRT-III complex is required for multivesicular bodies (MVBs) formation and sorting of endosomal cargo proteins into MVBs. The MVB pathway mediates delivery of transmembrane proteins into the lumen of the lysosome for degradation. The ESCRT-III complex is probably involved in the concentration of MVB cargo. In the ESCRT-III complex, it probably serves as an acceptor for ESCRT-II complex on endosomal membranes. In case of infection, the HIV-1 virus takes advantage of the ESCRT-III complex for budding and exocytic cargos of viral proteins.

Subunits (10):
- CHMP1A (charged multivesicular body protein 1A): Charged multivesicular body protein 1a
- CHMP1B (charged multivesicular body protein 1B): Charged multivesicular body protein 1b
- CHMP2A (charged multivesicular body protein 2A): Charged multivesicular body protein 2a
- CHMP2B (charged multivesicular body protein 2B): Charged multivesicular body protein 2b
- CHMP3 (charged multivesicular body protein 3): Charged multivesicular body protein 3
- CHMP4A (charged multivesicular body protein 4A): Charged multivesicular body protein 4a
- CHMP4B (charged multivesicular body protein 4B): Charged multivesicular body protein 4b
- CHMP4C (charged multivesicular body protein 4C): Charged multivesicular body protein 4c
- CHMP5 (charged multivesicular body protein 5): Charged multivesicular body protein 5
- CHMP6 (charged multivesicular body protein 6): Charged multivesicular body protein 6

Functions: cytoplasm; protein targeting; intracellular protein transport; protein transport; vesicle-mediated transport
